Senp1 (MGI:MGI:2445054)
GO-CAM causal activity model. Organism: Mus musculus.

Annotated activities:
- Senp1 has deSUMOylase activity [direct assay: PMID 22942423]
- Senp1 acts causally upstream of or within regulation of definitive erythrocyte differentiation [mutant phenotype: PMID 17981124]
- Senp1 acts causally upstream of or within protein desumoylation (occurs in embryo) [mutant phenotype: PMID 15923632]
- Senp1 acts causally upstream of or within positive regulation of transcription by RNA polymerase II [sequence orthology: GO_REF:0000008]
- Senp1 acts causally upstream of or within protein desumoylation [direct assay: PMID 17981124]
- Senp1 acts causally upstream of or within negative regulation of proteasomal ubiquitin-dependent protein catabolic process [mutant phenotype: PMID 17981124]
- Senp1 has protein binding; input Irf8 [physical interaction: PMID 22942423]